Caption: Schematic of the proposed enzymatic pathway involved in the assembly of rhamnan and PSP of L. lactis NZ9000. Left side, rhamnan. Rhamnan is synthesized intracellularly by an ABC-dependent pathway, initiated by the addition of GlcNAc-P on Und-P by TagO. The four enzymes RmlA, -B, -C, and -D are known to be involved in rhamnose precursor, dTDP-l-Rha, synthesis. Then the rhamnosyltransferase RgpA transfers the first rhamnosyl residue on the GlcNAc-P-P-Und lipid intermediate acceptor, and the chain is further elongated by two other rhamnosyltransferases, RgpB and RgpF, to reach an average length of 33 Rha residues (corresponding to 11 repeating units) and terminated by GlcNAc addition by RgpE. Together, RgpC and RgpD, constituting an ABC transporter, catalyze the transfer of the rhamnan chain to the outer side of the cytoplasmic membrane. Following export, the rhamnan is most probably anchored covalently to peptidoglycan acceptor sites, via a phosphodiester linkage to N-acetylmuramic acid (MurNAc) (or GlcNAc) residues of the glycan chains, with LcpA being the main ligase involved. Right side, PSP. Synthesis starts by transfer of GlcNAc on Und-P by WpsA/WpsB. The repeat unit is then synthesized on the GlcNAc-P-Und lipid precursor at the intracellular face of the cytoplasmic membrane by the successive addition of Rha, GlcNAc, Glc-P, and Galf catalyzed by the glycosyltransferases WpsC, WpsD, WpsE, and WpsF with UDP-Galf formed from UDP-Gal by Glf. According to our data,6 the last sugar of the hexasaccharide repeat unit, the side-chain Glc, is added, presumably outside the cytoplasmic membrane, by a three-component glycosylation mechanism encoded outside the cwps cluster. The linear pentasaccharidic PSP repeat unit is flipped to the outside of the cytoplasmic membrane by the flippase WpsG. It is then polymerized by WpsI with WpsH as a putative copolymerase and/or chain-length regulator. Finally, WpsJ is involved in the transfer of the PSP onto rhamnan.
Paper: A dual-chain assembly pathway generates the high structural diversity of cell-wall polysaccharides in Lactococcus lactis. Ilias Theodorou, et al. J Biol Chem. 2019 Nov 15;294(46):17612-17625. PMC6873199, Figure 5
Pathway figure: The proposed enzymatic pathway involved in the assembly of rhamnan and PSP of L
